Possible Homo sapiens genes, matched automatically to the figure's text: UQCRFS1, UQCRH, CYC1, UQCRC2, BCS1L, UQCRC1, TTC19, FES, UQCRB

Caption: UQCRFS1 pathway from synthesis of the precursor in the cytoplasm, transport into the mitochondrial matrix through the TOM/TIM23 import system, incorporation of the [2Fe-2S] clusters in the matrix and translocation to pre-cIII2 in the inner membrane (IM). According to our model, the N-terminal MTS is cleaved off in situ by the UQCRC1+UQCRC2 MPP activity. See main text for more details.
Paper: Mitochondrial complex III Rieske Fe-S protein processing and assembly. Erika Fernandez-Vizarra, et al. Cell Cycle. 2018;17(6):681-687. PMC5969560, Figure 1
Pathway figure: Mitochondrial complex III Rieske Fe-S protein processing and assembly.
